Pathway: lipoprotein biosynthesis (signal peptide cleavage)
Organism: Bacillus cereus (strain AH820)

Class: Protein modification

Member: Lipoprotein signal peptidase, gene lspA (BCAH820_3907), UniProt B7JJY0, EC 3.4.23.36
  Release of signal peptides from bacterial membrane prolipoproteins. Hydrolyzes -Xaa-Yaa-Zaa-|-(S,diacylglyceryl)Cys-, in which Xaa is hydrophobic (preferably Leu), and Yaa (Ala or Ser) and Zaa (Gly or Ala) have small, neutral side chains.
  Location: Cell membrane; Multi-pass membrane protein
  Function: This protein specifically catalyzes the removal of signal peptides from prolipoproteins.
  Evidence for the pathway: by sequence model
